Reaction: 3-deacetyl-3-vinylbacteriochlorophyllide a + H2O = 3-deacetyl-3-(1-hydroxyethyl)bacteriochlorophyllide a
Mass and charge balanced.

The same reaction in each source database:
- MetaCyc: 3-deacetyl-3-(1-hydroxyethyl)bacteriochlorophyllide a <= 3-deacetyl-3-vinylbacteriochlorophyllide a + H2O

Names: chlorophyllide a 3(1)-hydratase
EC numbers: 4.2.1.165 (chlorophyllide a 3(1)-hydratase)
Source identifiers: MetaCyc RXN-8793
MetaNetX MNXR122489
